Organism: Homo sapiens

Complexes listed under this subunit:
- [this subunit] x2 [PDB; PDB:2xiq, PDB:3bic]
- MMAA-MUT complex: [this subunit] x4, MMAA x4 [CORUM, PDB; PMID 20876572; PDB:8gju]

Subunit: MMUT